pathway: Vitamin B6 metabolism

ModelSEED model template for fungi. Each reaction is followed by the functional roles that bring it into a model.

H2O + NAD + D-Erythrose4-phosphate => NADH + 2 H+ + 4-Phosphoerythronate (rxn01331; conditional)
  requires: NAD-dependent glyceraldehyde-3-phosphate dehydrogenase (EC 1.2.1.12) OR D-erythrose-4-phosphate dehydrogenase (EC 1.2.1.72)
NAD + 4-Phosphoerythronate <=> NADH + H+ + 2-Oxo-3-hydroxy-4-phosphobutanoate (rxn02939; conditional)
  requires: Erythronate-4-phosphate dehydrogenase (EC 1.1.1.290) OR 4-phosphoerythronate dehydrogenase (EC 1.1.1.290)
2-Oxoglutarate + 4-(Phosphonooxy)-threonine <=> L-Glutamate + 2-Oxo-3-hydroxy-4-phosphobutanoate (rxn03445; conditional)
  requires: Phosphoserine aminotransferase (EC 2.6.1.52)
H+ + 3-Hydroxy-2-methylpyridine-4,5-dicarboxylate <=> CO2 + 3-Hydroxy-2-methylpyridine-5-carboxylate (rxn02477; conditional)
NADH + O2 + 3-Hydroxy-2-methylpyridine-5-carboxylate <=> NAD + 2-(Acetamidomethylene)succinate (rxn02427; conditional)
  requires: 3-hydroxy-2-methylpyridinecarboxylate dioxygenase (EC 1.14.12.4)
2 H2O + H+ + 2-(Acetamidomethylene)succinate => CO2 + NH3 + Acetate + 4-Oxobutanoate (rxn01205; conditional)
  requires: 2-(acetamidomethylene)succinate hydrolase (EC 3.5.1.29)
H+ + 5-Pyridoxate <=> H2O + 5-Pyridoxolactone (rxn03149; gapfilling)
NADPH + O2 + 5-Pyridoxate <=> NADP + 2-(Acetamidomethylene)-3-(hydroxymethyl)succinate (rxn03139; conditional)
2 H2O + H+ + 2-(Acetamidomethylene)-3-(hydroxymethyl)succinate <=> CO2 + NH3 + Acetate + 2-(Hydroxymethyl)-4-oxobutanoate (rxn03048; conditional)
H2O + 4-(Phosphonooxy)-threonine => Phosphate + 4-Hydroxy-L-threonine (rxn03446; conditional)
  requires: Threonine synthase (EC 4.2.3.1)
NAD + 4-(Phosphonooxy)-threonine <=> NADH + H+ + 2-Amino-3-oxo-4-phosphonooxybutyrate (rxn03951; conditional)
  requires: 4-hydroxythreonine-4-phosphate dehydrogenase (EC 1.1.1.262)
H+ + 2-Amino-3-oxo-4-phosphonooxybutyrate => CO2 + 3-Amino-2-oxopropyl phosphate (rxn05116; conditional)
1-deoxy-D-xylulose5-phosphate + 3-Amino-2-oxopropyl phosphate => 2 H2O + Phosphate + H+ + Pyridoxine phosphate (rxn04070; conditional)
  requires: Pyridoxine 5'-phosphate synthase (EC 2.6.99.2)
O2 + Pyridoxine phosphate => Pyridoxal phosphate + H2O2 (rxn00209; conditional)
  requires: Pyridoxamine 5'-phosphate oxidase (EC 1.4.3.5) OR pyridoxal 5'-phosphate synthase (EC 1.4.3.5)
H2O + Pyridoxal phosphate => Phosphate + Pyridoxal (rxn00123; conditional)
ATP + Pyridoxal <=> ADP + Pyridoxal phosphate + H+ (rxn00124; conditional)
  requires: Pyridoxal kinase (EC 2.7.1.35)
Pyruvate + Pyridoxamine phosphate <=> Pyridoxal phosphate + D-Alanine (rxn00848; conditional)
2-Oxoglutarate + Pyridoxamine phosphate <=> Pyridoxal phosphate + D-Glutamate (rxn01154; conditional)
2-Oxoglutarate + PM <=> D-Glutamate + Pyridoxal (rxn04071; conditional)
NAD + Pyridoxal <=> NADH + H+ + 4-Pyridoxolactone (rxn01248; conditional)
  requires: pyridoxal 4-dehydrogenase (EC 1.1.1.107)
H2O + 4-Pyridoxolactone <=> H+ + 4-Pyridoxate (rxn02145; conditional)
NAD + 4-Pyridoxate <=> NADH + H+ + 5-Formyl-3-hydroxy-2-methylpyridine-4-carboxylate (rxn11565; gapfilling)
L-Glutamine + Glyceraldehyde3-phosphate + D-Ribulose5-phosphate => 3 H2O + Phosphate + Pyridoxal phosphate + L-Glutamate + H+ (rxn05144; conditional)
  requires: Pyridoxine biosynthesis glutamine amidotransferase, glutaminase subunit (EC 2.4.2.-) OR Pyridoxine biosynthesis glutamine amidotransferase, synthase subunit (EC 2.4.2.-)
H2O + O2 + Pyridoxamine phosphate => NH3 + Pyridoxal phosphate + H2O2 (rxn00208; conditional)
  requires: Pyridoxamine 5'-phosphate oxidase (EC 1.4.3.5) OR pyridoxal 5'-phosphate synthase (EC 1.4.3.5)
NADP + Pyridoxol <=> NADPH + H+ + Pyridoxal (rxn01249; conditional)
  requires: pyridoxine 4-dehydrogenase (EC 1.1.1.65)
H2O + O2 + Pyridoxal <=> H2O2 + H+ + 4-Pyridoxate (rxn11559; conditional)
  requires: aldehyde oxidase (EC 1.2.3.1)
H2O + O2 + PM <=> NH3 + H2O2 + Pyridoxal (rxn01251; conditional)
  requires: pyridoxal 5'-phosphate synthase (EC 1.4.3.5)
Pyruvate + PM <=> L-Alanine + Pyridoxal (rxn01253; conditional)
Oxaloacetate + PM <=> L-Aspartate + Pyridoxal (rxn01254; conditional)
O2 + Pyridoxol => H2O2 + Pyridoxal (rxn01252; conditional)
  requires: Pyridoxine 4-oxidase (EC 1.1.3.12) OR pyridoxine 4-oxidase (EC 1.1.3.12) OR pyridoxal 5'-phosphate synthase (EC 1.4.3.5)
ATP + Pyridoxol <=> ADP + H+ + Pyridoxine phosphate (rxn01396; conditional)
  requires: Pyridoxal kinase (EC 2.7.1.35)
H2O + Pyridoxine phosphate => Phosphate + Pyridoxol (rxn01398; conditional)
O2 + Pyridoxol <=> H2O2 + Isopyridoxal (rxn01397; conditional)
  requires: pyridoxine 5-dehydrogenase (EC 1.1.99.9)
ATP + PM <=> ADP + H+ + Pyridoxamine phosphate (rxn01807; conditional)
  requires: Pyridoxal kinase (EC 2.7.1.35)
Phosphate + PM <=> H2O + Pyridoxamine phosphate (rxn01808; conditional)
NADPH + O2 + 3-Hydroxy-2-methylpyridine-5-carboxylate <=> NADP + 2-(Acetamidomethylene)succinate (rxn02428; conditional)
  requires: 3-hydroxy-2-methylpyridinecarboxylate dioxygenase (EC 1.14.12.4)